Reaction catalysed:
- (S)-malate + NAD(+) = oxaloacetate + NADH + H(+)
Rhea reactions: (S)-malate + NAD(+) = oxaloacetate + NADH + H(+) (RHEA:21432)
Pathways recorded on its proteins:
- Amino-acid biosynthesis; L-serine biosynthesis; L-serine from 3-phospho-D-glycerate (6)

Swiss-Prot proteins (592 in 558 organisms):
- Acidiphilium cryptum (strain JF-5): mdh (A5G320)
- Acidovorax delafieldii (Pseudomonas delafieldii): mdh (P80540)
- Acidovorax ebreus (strain TPSY) (Diaphorobacter sp. (strain TPSY)): mdh (B9MBP0)
- Acidovorax sp. (strain JS42): mdh (A1W9K7)
- Acinetobacter baumannii (strain AB0057): mdh (B7I9D2)
- Acinetobacter baumannii (strain AB307-0294): mdh (B7GW58)
- Acinetobacter baumannii (strain ACICU): mdh (B2HZ52)
- Acinetobacter baumannii (strain ATCC 17978 / DSM 105126 / CIP 53.77 / LMG 1025 / NCDC KC755 / 5377): mdh (A3M928)
- Acinetobacter baumannii (strain AYE): mdh (B0V6R7)
- Acinetobacter baumannii (strain SDF): mdh (B0VQX5)
- Acinetobacter baylyi (strain ATCC 33305 / BD413 / ADP1): mdh (Q6F7X1)
- Actinobacillus pleuropneumoniae serotype 3 (strain JL03): mdh (B0BQN0)
- Actinobacillus pleuropneumoniae serotype 5b (strain L20): mdh (A3N1U6)
- Actinobacillus pleuropneumoniae serotype 7 (strain AP76): mdh (B3H269)
- Actinobacillus succinogenes (strain ATCC 55618 / DSM 22257 / CCUG 43843 / 130Z): mdh (Q5U907)
- Actinoplanes missouriensis: mdh (P19977)
- Aeromonas hydrophila subsp. hydrophila (strain ATCC 7966 / DSM 30187 / BCRC 13018 / CCUG 14551 / JCM 1027 / KCTC 2358 / NCIMB 9240 / NCTC 8049): mdh (A0KG16)
- Aeromonas salmonicida (strain A449): mdh (A4SIV0)
- Agrobacterium fabrum (strain C58 / ATCC 33970) (Agrobacterium tumefaciens (strain C58)): mdh (Q7CWK7)
- Akkermansia muciniphila (strain ATCC BAA-835 / DSM 22959 / JCM 33894 / BCRC 81048 / CCUG 64013 / CIP 107961 / Muc): mdh (B2UKY5)
- Albidiferax ferrireducens (strain ATCC BAA-621 / DSM 15236 / T118) (Rhodoferax ferrireducens): mdh1 (Q21XH1), mdh2 (Q21VT3)
- Alcanivorax borkumensis (strain ATCC 700651 / DSM 11573 / NCIMB 13689 / SK2): mdh (Q0VQ52)
- Aliarcobacter butzleri (strain RM4018) (Arcobacter butzleri): mdh (A8EUE8)
- Aliivibrio fischeri (strain ATCC 700601 / ES114) (Vibrio fischeri): mdh (Q5E875)
- Aliivibrio fischeri (strain MJ11) (Vibrio fischeri): mdh (B5FGF5)
- Aliivibrio salmonicida (strain LFI1238) (Vibrio salmonicida (strain LFI1238)): mdh (B6EL39)
- Alkalilimnicola ehrlichii (strain ATCC BAA-1101 / DSM 17681 / MLHE-1): mdh (Q0ABE6)
- Anaeromyxobacter dehalogenans (strain 2CP-C): mdh1 (Q2IIC2), mdh2 (Q2IK16)
- Anaplasma marginale (strain Florida): mdh (B9KIH0)
- Anaplasma marginale (strain St. Maries): mdh (Q5PAV3)
- Anaplasma phagocytophilum (strain HZ): mdh (Q2GK85)
- Anoxybacillus flavithermus (strain DSM 21510 / WK1): mdh (B7GGT8)
- Aquaspirillum arcticum: mdh (Q9ZF99)
- Aquifex aeolicus (strain VF5): mdh1 (O67655), mdh2 (O67581)
- Arabidopsis thaliana (Mouse-ear cress): MDH1 (P93819), MDH2 (P57106), MDH3 (Q9FJU0), At1g53240 (Q9ZP06), At3g15020 (Q9LKA3), At3g47520 (Q9SN86), PMDH1 (O82399), PMDH2 (Q9ZP05)
- Archaeoglobus fulgidus (strain ATCC 49558 / DSM 4304 / JCM 9628 / NBRC 100126 / VC-16): mdh (O08349)
- Aromatoleum aromaticum (strain DSM 19018 / LMG 30748 / EbN1) (Azoarcus sp. (strain EbN1)): mdh (Q5NYA9)
- Azoarcus olearius: mdh (A1K5Q9)
- Azorhizobium caulinodans (strain ATCC 43989 / DSM 5975 / JCM 20966 / LMG 6465 / NBRC 14845 / NCIMB 13405 / ORS 571): mdh (A8ILC6)
- Bacillus anthracis: mdh (Q6HSF4)
- Bacillus anthracis (strain A0248): mdh (C3PAI1)
- Bacillus anthracis (strain CDC 684 / NRRL 3495): mdh (C3L8X1)
- Bacillus cereus (strain 03BB102): mdh (C1EUT6)
- Bacillus cereus (strain AH187): mdh (B7HRN2)
- Bacillus cereus (strain AH820): mdh (B7JRW5)
- Bacillus cereus (strain ATCC 10987 / NRS 248): mdh (Q72ZE5)
- Bacillus cereus (strain ATCC 14579 / DSM 31 / CCUG 7414 / JCM 2152 / NBRC 15305 / NCIMB 9373 / NCTC 2599 / NRRL B-3711): mdh (Q817F9)
- Bacillus cereus (strain B4264): mdh (B7HFA6)
- Bacillus cereus (strain G9842): mdh (B7IJZ0)
- Bacillus cereus (strain Q1): mdh (B9J092)
- Bacillus cereus (strain ZK / E33L): mdh (Q633K5)
- Bacillus cytotoxicus (strain DSM 22905 / CIP 110041 / 391-98 / NVH 391-98): mdh (A7GTN7)
- Bacillus israeli: mdh (Q59202)
- Bacillus licheniformis (strain ATCC 14580 / DSM 13 / JCM 2505 / CCUG 7422 / NBRC 12200 / NCIMB 9375 / NCTC 10341 / NRRL NRS-1264 / Gibson 46): mdh (Q65G89)
- Bacillus mycoides (strain KBAB4) (Bacillus weihenstephanensis): mdh (A9VJQ4)
- Bacillus pumilus (strain SAFR-032): mdh (A8FG47)
- Bacillus subtilis (strain 168): mdh (P49814)
- Bacillus thuringiensis (strain Al Hakam): mdh (A0RJJ0)
- Bacillus thuringiensis subsp. konkukian (strain 97-27): mdh (Q6HCU0)
- Bacillus velezensis (strain DSM 23117 / BGSC 10A6 / LMG 26770 / FZB42) (Bacillus amyloliquefaciens subsp. plantarum): mdh (A7Z7J8)
- Bacteroides fragilis (strain ATCC 25285 / DSM 2151 / CCUG 4856 / JCM 11019 / LMG 10263 / NCTC 9343 / Onslow / VPI 2553 / EN-2): mdh (Q5L8Z8)
- Bacteroides fragilis (strain YCH46): mdh (Q64P62)
- Bacteroides thetaiotaomicron (strain ATCC 29148 / DSM 2079 / JCM 5827 / CCUG 10774 / NCTC 10582 / VPI-5482 / E50): mdh (Q8A0W0)
- Bartonella bacilliformis (strain ATCC 35685 / KC583 / Herrer 020/F12,63): mdh (A1UQV8)
- Bartonella henselae (strain ATCC 49882 / DSM 28221 / CCUG 30454 / Houston 1) (Rochalimaea henselae): mdh (Q6G1M0)
- Bartonella quintana (strain Toulouse) (Rochalimaea quintana): mdh (Q6FYD0)
- Bartonella tribocorum (strain DSM 28219 / CCUG 45778 / CIP 105476 / IBS 506): mdh (A9IZV5)
- Bdellovibrio bacteriovorus (strain ATCC 15356 / DSM 50701 / NCIMB 9529 / HD100): mdh (P61973)
- Beijerinckia indica subsp. indica (strain ATCC 9039 / DSM 1715 / NCIMB 8712): mdh (B2IG85)
- Beta vulgaris (Sugar beet): NR1 (Q9SML8)
- Bordetella avium (strain 197N): mdh (Q2L068)
- Bordetella bronchiseptica (strain ATCC BAA-588 / NCTC 13252 / RB50) (Alcaligenes bronchisepticus): mdh (Q7WD94)
- Bordetella parapertussis (strain 12822 / ATCC BAA-587 / NCTC 13253): mdh (Q7W5Q8)
- Bordetella pertussis (strain Tohama I / ATCC BAA-589 / NCTC 13251): mdh (Q7VW97)
- Bordetella petrii (strain ATCC BAA-461 / DSM 12804 / CCUG 43448 / CIP 107267 / Se-1111R): mdh (A9IIS3)
- Bos taurus (Bovine): MDH1 (Q3T145), MDH2 (Q32LG3), PHGDH (Q5EAD2)
- Bradyrhizobium diazoefficiens (strain JCM 10833 / BCRC 13528 / IAM 13628 / NBRC 14792 / USDA 110): mdh (Q89X59)
- Bradyrhizobium sp. (strain BTAi1 / ATCC BAA-1182): mdh (A5E935)
- Bradyrhizobium sp. (strain ORS 278): mdh (A4YKC5)
- Brassica napus (Rape): MDH1 (Q43743), MDH2 (Q9XFW3), MDH (Q43744)
- Brevundimonas diminuta (Pseudomonas diminuta): mdh (P80542)
- Brevundimonas vesicularis (Pseudomonas vesicularis): mdh (P80543)
- Brucella abortus (strain 2308): mdh (Q2YLR9)
- Brucella abortus (strain S19): mdh (B2S881)
- Brucella abortus biovar 1 (strain 9-941): mdh (Q57AX1)
- Brucella anthropi (strain ATCC 49188 / DSM 6882 / CCUG 24695 / JCM 21032 / LMG 3331 / NBRC 15819 / NCTC 12168 / Alc 37) (Ochrobactrum anthropi): mdh (A6WXE7)
- Brucella canis (strain ATCC 23365 / NCTC 10854 / RM-666): mdh (A9M8R3)
- Brucella melitensis biotype 1 (strain ATCC 23456 / CCUG 17765 / NCTC 10094 / 16M): mdh (Q8YJE7)
- Brucella melitensis biotype 2 (strain ATCC 23457): mdh (C0RFH2)
- Brucella ovis (strain ATCC 25840 / 63/290 / NCTC 10512): mdh (A5VSQ4)
- Brucella suis (strain ATCC 23445 / NCTC 10510): mdh (B0CIT1)
- Brucella suis biovar 1 (strain 1330): mdh (Q8FYF4)
- Burkholderia ambifaria (strain ATCC BAA-244 / DSM 16087 / CCUG 44356 / LMG 19182 / AMMD) (Burkholderia cepacia (strain AMMD)): mdh (Q0BAF9)
- Burkholderia cenocepacia (strain ATCC BAA-245 / DSM 16553 / LMG 16656 / NCTC 13227 / J2315 / CF5610) (Burkholderia cepacia (strain J2315)): mdh (B4EFB0)
- Burkholderia cenocepacia (strain HI2424): mdh (A0AZ43)
- Burkholderia cepacia (Pseudomonas cepacia): mdh (P80537)
- Burkholderia lata (strain ATCC 17760 / DSM 23089 / LMG 22485 / NCIMB 9086 / R18194 / 383): mdh (Q393V1)
- Burkholderia mallei (strain ATCC 23344): mdh (Q62AG8)
- Burkholderia mallei (strain NCTC 10229): mdh (A2S105)
- Burkholderia mallei (strain NCTC 10247): mdh (A3MBR2)
- Burkholderia mallei (strain SAVP1): mdh (A1UZ10)
- Burkholderia multivorans (strain ATCC 17616 / 249): mdh (A9AMD5)
- Burkholderia orbicola (strain AU 1054): mdh (Q1BM38)
- Burkholderia orbicola (strain MC0-3): mdh (B1K394)
- Burkholderia pseudomallei (strain 1106a): mdh (A3P7Q9)
- Burkholderia pseudomallei (strain 1710b): mdh (Q3JKE9)
- Burkholderia pseudomallei (strain 668): mdh (A3NM97)
- Burkholderia pseudomallei (strain K96243): mdh (P80536)
- Burkholderia thailandensis (strain ATCC 700388 / DSM 13276 / CCUG 48851 / CIP 106301 / E264): mdh1 (Q2T7J2), mdh2 (Q2T4T8)
- Burkholderia vietnamiensis (strain G4 / LMG 22486) (Burkholderia cepacia (strain R1808)): mdh1 (A4JKE6), mdh2 (A4JM71)
- Caenorhabditis elegans: mdh-1 (Q9UAV5), mdh-2 (O02640)
- Caldivirga maquilingensis (strain ATCC 700844 / DSM 13496 / JCM 10307 / IC-167): mdh (A8MAC1)
- Campylobacter jejuni subsp. jejuni serotype O:2 (strain ATCC 700819 / NCTC 11168): mdh (Q9PHY2)
- Candida albicans (strain SC5314 / ATCC MYA-2876) (Yeast): MDH1 (P83778)
- Capsicum annuum var. annuum (Red pepper): P86074
- Caulobacter sp. (strain K31): mdh (B0T6C1)
- Caulobacter vibrioides (strain ATCC 19089 / CIP 103742 / CB 15) (Caulobacter crescentus): mdh (Q9A2B1)
- Caulobacter vibrioides (strain NA1000 / CB15N) (Caulobacter crescentus): mdh (B8GVT2)
- Cellvibrio japonicus (strain Ueda107) (Pseudomonas fluorescens subsp. cellulosa): mdh (B3PHI3)
- Cereibacter sphaeroides (strain ATCC 17023 / DSM 158 / JCM 6121 / CCUG 31486 / LMG 2827 / NBRC 12203 / NCIMB 8253 / ATH 2.4.1.) (Rhodobacter sphaeroides): mdh (Q3IZ83)
- Cereibacter sphaeroides (strain ATCC 17025 / ATH 2.4.3) (Rhodobacter sphaeroides): mdh (A4WNM7)
- Cereibacter sphaeroides (strain ATCC 17029 / ATH 2.4.9) (Rhodobacter sphaeroides): mdh (A3PN14)
- Cereibacter sphaeroides (strain KD131 / KCTC 12085) (Rhodobacter sphaeroides): mdh (B9KNB4)
- Chelativorans sp. (strain BNC1): mdh (Q11CV9)
- Chlamydia abortus (strain DSM 27085 / S26/3) (Chlamydophila abortus): mdh (Q5L5E3)
- Chlamydia caviae (strain ATCC VR-813 / DSM 19441 / 03DC25 / GPIC) (Chlamydophila caviae): mdh (Q822E9)
- Chlamydia felis (strain Fe/C-56) (Chlamydophila felis): mdh (Q255I4)
- Chlamydia muridarum (strain MoPn / Nigg): mdh (Q9PK18)
- Chlamydia pneumoniae (Chlamydophila pneumoniae): mdh (Q9Z6N1)
- Chlamydia trachomatis serovar A (strain ATCC VR-571B / DSM 19440 / HAR-13): mdh (Q3KLX8)
- Chlamydia trachomatis serovar D (strain ATCC VR-885 / DSM 19411 / UW-3/Cx): mdh (O84381)
- Chlamydia trachomatis serovar L2 (strain ATCC VR-902B / DSM 19102 / 434/Bu): mdh (B0B7U5)
- Chlamydia trachomatis serovar L2b (strain UCH-1/proctitis): mdh (B0BC10)
- Chlamydomonas reinhardtii (Chlamydomonas smithii): Q42686
- Chlorobaculum parvum (strain DSM 263 / NCIMB 8327) (Chlorobium vibrioforme subsp. thiosulfatophilum): mdh (B3QPY9)
- Chlorobaculum tepidum (strain ATCC 49652 / DSM 12025 / NBRC 103806 / TLS) (Chlorobium tepidum): mdh (P80039)
- Chlorobium chlorochromatii (strain CaD3): mdh (Q3AS98)
- Chlorobium limicola (strain DSM 245 / NBRC 103803 / 6330): mdh (B3EEE5)
- Chlorobium luteolum (strain DSM 273 / BCRC 81028 / 2530) (Pelodictyon luteolum): mdh (Q3B2R4)
- Chlorobium phaeobacteroides (strain BS1): mdh (B3EP06)
- Chlorobium phaeobacteroides (strain DSM 266 / SMG 266 / 2430): mdh (A1BHN9)
- Chlorobium phaeovibrioides (strain DSM 265 / 1930) (Prosthecochloris vibrioformis (strain DSM 265)): mdh (A4SFT4)
- Chloroflexus aggregans (strain MD-66 / DSM 9485): mdh (B8GDA2)
- Chloroflexus aurantiacus (strain ATCC 29364 / DSM 637 / Y-400-fl): mdh (B9LLP6)
- Chloroflexus aurantiacus (strain ATCC 29366 / DSM 635 / J-10-fl): mdh (P80040)
- Chloroherpeton thalassium (strain ATCC 35110 / GB-78): mdh (B3QSH8)
- Chromobacterium violaceum (strain ATCC 12472 / DSM 30191 / JCM 1249 / CCUG 213 / NBRC 12614 / NCIMB 9131 / NCTC 9757 / MK): mdh (Q7NZ60)
- Citrifermentans bemidjiense (strain ATCC BAA-1014 / DSM 16622 / JCM 12645 / Bem) (Geobacter bemidjiensis): mdh (B5EIU8)
- Citrobacter koseri (strain ATCC BAA-895 / CDC 4225-83 / SGSC4696): mdh (A8AQC8)
- Citrullus lanatus (Watermelon) (Citrullus vulgaris): P19446, MMDH (P17783)
- Colwellia psychrerythraea (strain 34H / ATCC BAA-681) (Vibrio psychroerythus): mdh (Q47VL0)
- Corynebacterium diphtheriae (strain ATCC 700971 / NCTC 13129 / Biotype gravis): mdh (P61974)
- Corynebacterium efficiens (strain DSM 44549 / YS-314 / AJ 12310 / JCM 11189 / NBRC 100395): mdh (Q8FN62)
- Corynebacterium glutamicum (strain ATCC 13032 / DSM 20300 / JCM 1318 / BCRC 11384 / CCUG 27702 / LMG 3730 / NBRC 12168 / NCIMB 10025 / NRRL B-2784 / 534): mdh (Q8NN33)
- Corynebacterium glutamicum (strain R): mdh (A4QGA0)
- Corynebacterium jeikeium (strain K411): mdh (Q4JWV0)
- Coxiella burnetii (strain CbuG_Q212) (Coxiella burnetii (strain Q212)): mdh (B6IZN7)
- Coxiella burnetii (strain CbuK_Q154) (Coxiella burnetii (strain Q154)): mdh (B6J7Q0)
- Coxiella burnetii (strain Dugway 5J108-111): mdh (A9KFT9)
- Coxiella burnetii (strain RSA 331 / Henzerling II): mdh (A9NDV1)
- Coxiella burnetii (strain RSA 493 / Nine Mile phase I): mdh (Q83C87)
- Cronobacter sakazakii (strain ATCC BAA-894) (Enterobacter sakazakii): mdh (A7MNR3)
- Cucumis sativus (Cucumber): MDHG (P46488)
- Cupriavidus metallidurans (strain ATCC 43123 / DSM 2839 / NBRC 102507 / CH34) (Ralstonia metallidurans): mdh (Q1LKG0)
- Cupriavidus necator (strain ATCC 17699 / DSM 428 / KCTC 22496 / NCIMB 10442 / H16 / Stanier 337) (Ralstonia eutropha): mdh (Q0K8F5)
- Cupriavidus pinatubonensis (strain JMP 134 / LMG 1197) (Cupriavidus necator (strain JMP 134)): mdh (Q46YU4)
- Cupriavidus taiwanensis (strain DSM 17343 / BCRC 17206 / CCUG 44338 / CIP 107171 / LMG 19424 / R1) (Ralstonia taiwanensis (strain LMG 19424)): mdh (B3R570)
- Cutibacterium acnes (strain DSM 16379 / KPA171202) (Propionibacterium acnes): mdh (Q6A6Z5)
- Cytophaga hutchinsonii (strain ATCC 33406 / DSM 1761 / CIP 103989 / NBRC 15051 / NCIMB 9469 / D465): mdh (Q11QQ3)
- Dechloromonas aromatica (strain RCB): mdh (Q47C34)
- Dehalococcoides mccartyi (strain ATCC BAA-2100 / JCM 16839 / KCTC 5957 / BAV1): mdh (A5FS18)
- Dehalococcoides mccartyi (strain ATCC BAA-2266 / KCTC 15142 / 195) (Dehalococcoides ethenogenes (strain 195)): mdh (Q3Z9A4)
- Dehalococcoides mccartyi (strain CBDB1): mdh (Q3ZZJ7)
- Deinococcus deserti (strain DSM 17065 / CIP 109153 / LMG 22923 / VCD115): mdh (C1CY73)
- Deinococcus geothermalis (strain DSM 11300 / CIP 105573 / AG-3a): mdh (Q1IWC9)
- Deinococcus radiodurans (strain ATCC 13939 / DSM 20539 / JCM 16871 / CCUG 27074 / LMG 4051 / NBRC 15346 / NCIMB 9279 / VKM B-1422 / R1): mdh (Q9RXI8)
- Delftia acidovorans (Pseudomonas acidovorans) (Comamonas acidovorans): mdh (P80539)
- Delftia acidovorans (strain DSM 14801 / SPH-1): mdh (A9BVK0)
- Desulforamulus reducens (strain ATCC BAA-1160 / DSM 100696 / MI-1) (Desulfotomaculum reducens): mdh (A4J5N8)
- Desulforudis audaxviator (strain MP104C): mdh (B1I3T1)
- Desulfotalea psychrophila (strain LSv54 / DSM 12343): mdh (Q6AQI3)
- Dictyostelium discoideum (Social amoeba): mdhA (Q54GE6), mdhB (Q54D04), mdhC (Q54VM2)
- Dinoroseobacter shibae (strain DSM 16493 / NCIMB 14021 / DFL 12): mdh (A8LJK6)
- Echinococcus granulosus (Hydatid tapeworm): MDH (Q04820)
- Edwardsiella ictaluri (strain 93-146): mdh (C5BF98)
- Ehrlichia canis (strain Jake): mdh (Q3YS64)
- Ehrlichia chaffeensis (strain ATCC CRL-10679 / Arkansas): mdh (Q2GGI2)
- Ehrlichia ruminantium (strain Gardel): mdh (Q5FGT9)
- Ehrlichia ruminantium (strain Welgevonden): mdh (Q5HBC0)
- Ehrlichia sennetsu (strain ATCC VR-367 / Miyayama) (Neorickettsia sennetsu): mdh (Q2GCH6)
- Enterobacter sp. (strain 638): mdh (A4WF48)
- Erwinia tasmaniensis (strain DSM 17950 / CFBP 7177 / CIP 109463 / NCPPB 4357 / Et1/99): mdh (B2VGW7)
- Escherichia coli (strain 55989 / EAEC): mdh (B7LHU4)
- Escherichia coli (strain ATCC 8739 / DSM 1576 / NBRC 3972 / NCIMB 8545 / WDCM 00012 / Crooks): mdh (B1IQP3)
- Escherichia coli (strain K12 / DH10B): mdh (B1XHK9)
- Escherichia coli (strain K12 / MC4100 / BW2952): mdh (C4ZSX4)
- Escherichia coli (strain K12): mdh (P61889)
- Escherichia coli (strain SE11): mdh (B6I1V4)
- Escherichia coli (strain SMS-3-5 / SECEC): mdh (B1LGK2)
- Escherichia coli (strain UTI89 / UPEC): mdh (Q1R6A3)
- Escherichia coli O127:H6 (strain E2348/69 / EPEC): mdh (B7UJW8)
- Escherichia coli O139:H28 (strain E24377A / ETEC): mdh (A7ZSD0)
- Escherichia coli O157:H7: mdh (P61891)
- Escherichia coli O157:H7 (strain EC4115 / EHEC): mdh (B5YSW2)
- Escherichia coli O17:K52:H18 (strain UMN026 / ExPEC): mdh (B7NDL4)
- Escherichia coli O1:K1 / APEC: mdh (A1AGC9)
- Escherichia coli O45:K1 (strain S88 / ExPEC): mdh (B7MBZ7)
- Escherichia coli O6:H1 (strain CFT073 / ATCC 700928 / UPEC): mdh (P61890)
- Escherichia coli O6:K15:H31 (strain 536 / UPEC): mdh (Q0TCN0)
- Escherichia coli O7:K1 (strain IAI39 / ExPEC): mdh (B7NKU9)
- Escherichia coli O8 (strain IAI1): mdh (B7M0U8)
- Escherichia coli O81 (strain ED1a): mdh (B7N0M1)
- Escherichia coli O9:H4 (strain HS): mdh (A8A545)
- Escherichia fergusonii (strain ATCC 35469 / DSM 13698 / CCUG 18766 / IAM 14443 / JCM 21226 / LMG 7866 / NBRC 102419 / NCTC 12128 / CDC 0568-73): mdh (B7LRL0)
- Eucalyptus gunnii (Cider gum): MDH (P46487)
- Felis catus (Cat) (Felis silvestris catus): MDH1 (Q7YRU4), MDH2 (K0J107)
- Flavobacterium frigidimaris: mdh (Q25QU7)
- Flavobacterium johnsoniae (strain ATCC 17061 / DSM 2064 / JCM 8514 / BCRC 14874 / CCUG 350202 / NBRC 14942 / NCIMB 11054 / UW101) (Cytophaga johnsonae): mdh (A5FHP3)
- Fragaria ananassa (Strawberry) (Fragaria chiloensis x Fragaria virginiana): MMDHI (P83373)
- Francisella novicida: mdh (Q8GNM0)
- Francisella philomiragia subsp. philomiragia (strain ATCC 25017 / CCUG 19701 / FSC 153 / O#319-036): mdh (B0TZT2)
- Francisella tularensis subsp. holarctica (strain FTNF002-00 / FTA): mdh (A7NC13)
- Francisella tularensis subsp. holarctica (strain LVS): mdh (Q2A3K7)
- Francisella tularensis subsp. mediasiatica (strain FSC147): mdh (B2SH29)
- Francisella tularensis subsp. novicida (strain ATCC 15482 / CCUG 33449 / U112): mdh (A0Q6K3)
- Francisella tularensis subsp. tularensis (strain FSC 198): mdh (Q14IT0)
- Francisella tularensis subsp. tularensis (strain WY96-3418): mdh (A4IY35)
- Frankia alni (strain DSM 45986 / CECT 9034 / ACN14a): mdh (Q0RE66)
- Frankia casuarinae (strain DSM 45818 / CECT 9043 / HFP020203 / CcI3): mdh (Q2J7E7)
- Gallus gallus (Chicken): MDH1 (Q5ZME2)
- Geobacillus kaustophilus (strain HTA426): mdh (Q5KWB7)
- Geobacillus sp. (strain WCH70): mdh (C5D654)
- Geobacillus thermodenitrificans: mdh (Q9X4K8)
- Geobacillus thermodenitrificans (strain NG80-2): mdh (A4IRP9)
- Geobacter metallireducens (strain ATCC 53774 / DSM 7210 / GS-15): mdh (Q39VY0)
- Geobacter sp. (strain M21): mdh (C6E487)
- Geobacter sulfurreducens (strain ATCC 51573 / DSM 12127 / PCA): mdh (Q74D53)
- Geotalea daltonii (strain DSM 22248 / JCM 15807 / FRC-32) (Geobacter daltonii): mdh (B9M1D2)
- Geotalea uraniireducens (strain Rf4) (Geobacter uraniireducens): mdh (A5G3L2)
- Gillisella ampelina (strain ATCC BAA-846 / DSM 112012 / S4) (Agrobacterium vitis): mdh (B9JTS9)
- Glaesserella parasuis serovar 5 (strain SH0165) (Haemophilus parasuis): mdh (B8F5K4)
- Gloeobacter violaceus (strain ATCC 29082 / PCC 7421): mdh (Q7NHJ3)
- Glycine max (Soybean) (Glycine hispida): P37228
- Haemophilus ducreyi (strain 35000HP / ATCC 700724): mdh (Q7VP41)
- Haemophilus influenzae (strain 86-028NP): mdh (Q4QL89)
- Haemophilus influenzae (strain ATCC 51907 / DSM 11121 / KW20 / Rd): mdh (P44427)
- Haemophilus influenzae (strain PittEE): mdh (A5UCQ1)
- Haemophilus influenzae (strain PittGG): mdh (A5UIX3)
- Halalkalibacterium halodurans (strain ATCC BAA-125 / DSM 18197 / FERM 7344 / JCM 9153 / C-125) (Bacillus halodurans): mdh (Q9K849)
- Haloarcula marismortui (strain ATCC 43049 / DSM 3752 / JCM 8966 / VKM B-1809) (Halobacterium marismortui): mdh (Q07841)
- Halobacterium salinarum (strain ATCC 29341 / DSM 671 / R1): mdh (B0R7Q0)
- Halobacterium salinarum (strain ATCC 700922 / JCM 11081 / NRC-1) (Halobacterium halobium): mdh (Q9HMV8)
- Haloferax volcanii (strain ATCC 29605 / DSM 3757 / JCM 8879 / NBRC 14742 / NCIMB 2012 / VKM B-1768 / DS2) (Halobacterium volcanii): mdh (Q9P9L2)
- Halorhodospira halophila (strain DSM 244 / SL1) (Ectothiorhodospira halophila (strain DSM 244 / SL1)): mdh (A1WV94)
- Helicobacter hepaticus (strain ATCC 51449 / 3B1): mdh (Q7VFV4)
- Heliobacterium modesticaldum (strain ATCC 51547 / Ice1): mdh (B0TCL9)
- Heliomicrobium gestii (Heliobacterium gestii): mdh (P80037)
- Herminiimonas arsenicoxydans: mdh (A4G5Z9)
- Histophilus somni (strain 129Pt) (Haemophilus somnus): mdh (Q0I491)
- Histophilus somni (strain 2336) (Haemophilus somnus): mdh (B0UUR6)
- Homo sapiens (Human): MDH1 (P40925), MDH2 (P40926), PHGDH (O43175)
- Hydrogenobaculum sp. (strain Y04AAS1): mdh (B4U831)
- Hyphomonas neptunium (strain ATCC 15444): mdh (Q0BXA0)
- Idiomarina loihiensis (strain ATCC BAA-735 / DSM 15497 / L2-TR): mdh (Q5R030)
- Imperata cylindrica (Cogon grass): P84209
- Jannaschia sp. (strain CCS1): mdh (Q28U77)
- Janthinobacterium sp. (strain Marseille) (Minibacterium massiliensis): mdh (A6SY47)
- Kibdelosporangium aridum: mdh (P19978)
- Klebsiella oxytoca: mdh (P61894)
- Klebsiella pneumoniae: mdh (P0C1G4)
- Klebsiella pneumoniae subsp. pneumoniae (strain ATCC 700721 / MGH 78578): mdh (A6TEQ3)
- Klebsiella pneumoniae subsp. rhinoscleromatis: mdh (P0C1G5)

This is EC 1.1.1.37, (S)-malate dehydrogenase (NAD(+), oxaloacetate-forming).
Other names: malate dehydrogenase; malic dehydrogenase
Class: Oxidoreductases (EC 1.-.-.-) > Acting on the CH-OH group of donors (EC 1.1.-.-) > With NAD(+) or NADP(+) as acceptor (EC 1.1.1.-)
Comments:
- There are several forms of malate dehydrogenases that differ in their use of substrates and cofactors.
- This NAD(+)-dependent enzyme forms oxaloacetate and unlike EC 1.1.1.38, is unable to convert it to pyruvate.
- Also oxidizes some other 2-hydroxydicarboxylic acids and aromatic alpha-keto acids.
- cf. EC 1.1.1.82, EC 1.1.1.299, and EC 1.1.5.4.
- Formerly EC 1.1.1.96. (part 1 of 2)
